Compound: tRNA containing a thionucleotide
KEGG compound C04161

Reactions
  L-Cysteine + 'Activated' tRNA <=> L-Serine + tRNA containing a thionucleotide (R03923, EC 2.8.1.4)
